Functional roles, each with the reactions it catalyses.

Enolase (EC 4.2.1.11)
  2-Phospho-D-glycerate <=> H2O + Phosphoenolpyruvate (rxn00459)

These steps belong to the SEED subsystem ERES Pathogenicity Region.
Class: Experimental Subsystems